ModelSEED biochemistry: EC 1.11.2

21 reactions.

rxn21388 | RXN-11083.c | 2 H2O2 + Isoliquiritigenin => 2 H2O + H+ + phenoxy radical VI | EC 1.11.2.-; MetaCyc RXN-11083
rxn21389 | RXN-11084.c | H2O2 + 2 H+ + phenoxy radical VII => H2O + phenoxy radical VI | EC 1.11.2.-; MetaCyc RXN-11084; not balanced as written (CI:-2)
rxn21390 | RXN-11085.c | H2O2 + phenoxy radical VIII => H2O + H+ + phenoxy radical VI | EC 1.11.2.-; MetaCyc RXN-11085
rxn22166 | chloride peroxygenase | H+ + Hypochlorous acid + RH <=> H2O + Chlorides | EC 1.11.2.-; MetaCyc RXN-11817; not balanced as written (CI:-1)
rxn23087 | RXN-12659.c | H2O2 + 2 Linoleate => 2 H+ + 9,10-epoxy-12-cis-octadecenoate + 12,13-epoxy-9-cis-octadecenoate | EC 1.11.2.-; MetaCyc RXN-12659; not balanced as written (CI:2)
rxn40502 | unnamed reaction | Donor-H2 + 2-[hydroperoxy-(4-glucosyl-hydroxyphenyl)methyl]-6-hydroxy-1-benzofuran-3-one <=> H2O + Acceptor + 6-hydroxy-2-[(4-glucosyl-hydroxyphenyl)methyl]-1-benzofuran-3-one | EC 1.11.2.-; MetaCyc RXN-16233; not balanced as written (CPDFORMERROR)
rxn40852 | unnamed reaction | H2O2 + indol => H2O + 1,2-dihydro-3H-indol-3-one | EC 1.11.2.M1; MetaCyc RXN-16824
rxn16349 | substrate:hydrogen peroxide oxidoreductase (RH-hydroxylating or -epoxidising) | H2O2 + H+ + RH <=> H2O + ROH | EC 1.11.2.1; KEGG R09507; not balanced as written (CI:-1)
rxn22165 | unspecific peroxygenase | H2O2 + H+ + RH <=> H2O + Alcohols | EC 1.11.2.1; MetaCyc RXN-11814; also called Agrocybe aegerita peroxidase; aromatic peroxygenase; haloperoxidase-peroxygenase; mushroom peroxygenase; not balanced as written (CI:-1)
rxn42552 | unnamed reaction | H2O2 + H+ + RH <=> H2O + Alcohols | EC 1.11.2.1; MetaCyc RXN-11814; not balanced as written (CI:-1)
rxn16408 | chloride:hydrogen-peroxide oxidoreductase (hypochlorite-forming) | H2O2 + H+ + Cl- <=> H2O + Hypochlorous acid | EC 1.11.2.2; KEGG R09564; MetaCyc RXN-11816, RXN-11818; Rhea 28218, 28219, 28220, 28221; also called MPO; myeloperoxidase; verdoperoxidase
rxn16302 | oleate:lipid-hydroperoxide oxidoreductase (9,10-epoxidising) | Oleate + Lipid hydroperoxide <=> Alcohol + cis-9,10-Epoxystearic acid | EC 1.11.2.3; KEGG R09462
rxn16303 | 18-hydroxyoleate:lipid-hydroperoxide oxidoreductase (9,10-epoxidising) | Lipid hydroperoxide + 18-Hydroxyoleate <=> Alcohol + 9,10-Epoxy-18-hydroxystearate | EC 1.11.2.3; KEGG R09463
rxn22167 | plant seed peroxygenase | H+ + Alkyl-Hydro-Peroxides + RH <=> 2 Alcohols | EC 1.11.2.3; MetaCyc RXN-11819; also called plant peroxygenase, soybean peroxygenase; substrate:hydroperoxide oxidoreductase (RH-hydroxylating or epoxidising); not balanced as written (CI:-1)
rxn22168 | plant seed peroxygenase | H+ + Alkyl-Hydro-Peroxides + RH <=> 2 Alcohols | EC 1.11.2.3; MetaCyc RXN-11819; also called plant peroxygenase, soybean peroxygenase; substrate:hydroperoxide oxidoreductase (RH-hydroxylating or epoxidising); not balanced as written (CI:-1); obsolete duplicate of rxn22167
rxn41566 | unnamed reaction | Linoleate + 9(S)-HPOT <=> 9(S)-HOT + 9,10-epoxy-12-cis-octadecenoate | EC 1.11.2.3; MetaCyc RXN-12659
rxn16588 | fatty acid:hydroperoxide oxidoreductase (RH-hydroxylating) | H2O2 + Fatty acid <=> H2O + 2-Hydroxy fatty acid | EC 1.11.2.4; KEGG R09740; not balanced as written (CPDFORMERROR)
rxn16589 | fatty acid:hydroperoxide oxidoreductase (RH-hydroxylating) | H2O2 + Fatty acid <=> H2O + 3-Hydroxy fatty acid | EC 1.11.2.4; KEGG R09741; not balanced as written (CPDFORMERROR)
rxn22169 | fatty-acid peroxygenase | H2O2 + Fatty-Acids <=> H2O + 2-Or-3-Hydroxy-Fatty-Acids | EC 1.11.2.4; MetaCyc RXN-11820; also called CYP152A1; P450 peroxygenase; P450BS; P450SPalpha; not balanced as written (CPDFORMERROR)
rxn46014 | unnamed reaction | H2O2 + Fatty-Acids <=> H2O | EC 1.11.2.4; MetaCyc RXN-11820; not balanced as written (MI:C:-1/H:-1/O:-3/R:-1)
rxn40455 | 3-methyl-L-tyrosine:hydrogen-peroxide oxidoreductase (3-hydroxy-5-methyl-L-tyrosine-forming) | H2O2 + 3-Methyl-L-tyrosine => H2O + 3-Hydroxy-5-methyl-L-tyrosine | EC 1.11.2.5; KEGG R10721; MetaCyc RXN-15302; Rhea 41432, 41433, 41434, 41435